Candidate Homo sapiens genes, from OCR of the figure and alias matching: PAOX, ADO, SRM, SMS, SMOX

Caption: A, the mammalian polyamine metabolic pathway. The diamine PUT is derived from ornithine via ODC, the first rate-limiting step in polyamine biosynthesis. Sequential aminopropyl group additions by spermidine synthase (SRM) and SMS, using decarboxylated S-adenosylmethionine (dcAdoMet) as a donor, create SPD and SPM, respectively. Catabolism of SPM and SPD occurs via acetylation by SSAT followed by oxidation by PAOX. SPM can also be directly oxidized to SPD by SMOX. In SRS, SMS function is decreased or absent, spermidine accumulates, and spermine levels are severely reduced. B, structure of (R,R)-1,12-Me2SPM mimetic.
Paper: (R,R)-1,12-Dimethylspermine can mitigate abnormal spermidine accumulation in Snyder–Robinson syndrome. Tracy Murray Stewart, et al. J Biol Chem. 2020 Mar 6;295(10):3247-3256. PMC7062180, F1
Pathway figure: A, the mammalian polyamine metabolic pathway
